Organism: Hydrogenovibrio crunogenus (strain DSM 25203 / XCL-2) (Thiomicrospira crunogena)

Sub-pathway: succinate from succinyl-CoA (ligase route)
Step 1 of 1: Succinate--CoA ligase [ADP-forming] subunit beta, gene sucC (Tcr_1374), UniProt Q31FV4, EC 6.2.1.5
  succinyl-CoA + ADP + phosphate => succinate + ATP + CoA [RHEA:17661]
  succinyl-CoA + GDP + phosphate => GTP + succinate + CoA [RHEA:22120]
  Cofactors: Mg(2+)
  Function: Succinyl-CoA synthetase functions in the citric acid cycle (TCA), coupling the hydrolysis of succinyl-CoA to the synthesis of either ATP or GTP and thus represents the only step of substrate-level phosphorylation in the TCA. The beta subunit provides nucleotide specificity of the enzyme and binds the substrate succinate, while the binding sites for coenzyme A and phosphate are found in the alpha subunit.
  Evidence for the pathway: by sequence model

Pathway: tricarboxylic acid cycle (carbohydrate metabolism) in Hydrogenovibrio crunogenus (strain DSM 25203 / XCL-2) (Thiomicrospira crunogena).
